A230006K03Rik (MGI:MGI:3644205)
Organism: Mus musculus
Type: Gene Ontology causal activity model

Annotated activities:
- A230006K03Rik has no recorded biological process [GO_REF:0000015]
- A230006K03Rik has no recorded molecular function [GO_REF:0000015]
Other statements:
- A230006K03Rik (located in cytosol) [PMID 16793010]
- A230006K03Rik (located in nuclear body) [PMID 16793010]